Relations of Homo sapiens thiamine(1+) diphosphate(1-) in Recon X, through Pathway Commons
The pairs below are inferred automatically from reactions and complexes. Any citations are for those, not for the pair itself.

thiamine(1+) diphosphate(1-) is produced from 3-carboxy-1-hydroxypropylthiamine diphosphate [PMID 3207422, 10676873]; lipoamide [PMID 10676873]; thiamine(1+); thiamine(1+) triphosphate(4-) [PMID 8522961, 15109578].
thiamine(1+) diphosphate(1-) is used to produce 3-carboxy-1-hydroxypropylthiamine diphosphate [PMID 3207422, 10676873]; lipoamide [PMID 10676873]; thiamine(1+) monophosphate(2-) [PMID 2171493, 8522961, 9755848]; thiamine(1+) triphosphate(4-) [PMID 8522961].
thiamine(1+) diphosphate(1-) reacts with 2-oxoglutarate(2-) [PMID 3207422, 10676873]; S(8)-succinyldihydrolipoamide [PMID 10676873].